APC+phosphate (Adenomatous polyposis coli protein, APC, UniProt P25054)

Organism: Homo sapiens
Cofactors: Phosphate

Function
Tumor suppressor. Promotes rapid degradation of CTNNB1 and participates in Wnt signaling as a negative regulator. APC activity is correlated with its phosphorylation state. Activates the GEF activity of SPATA13 and ARHGEF4. Plays a role in hepatocyte growth factor (HGF)-induced cell migration. Required for MMP9 up-regulation via the JNK signaling pathway in colorectal tumor cells. Acts as a mediator of ERBB2-dependent stabilization of microtubules at the cell cortex. It is required for the localization of MACF1 to the cell membrane and this localization of MACF1 is critical for its function in microtubule stabilization.

Reactions it takes part in
[Glycogen synthase kinase-3 beta (GSK3B):p] + AXIN1+APC+CTNNB1 Complex => [AXIN1+phosphate:APC+phosphate:CTNNB1+phosphate]
[AXIN1+phosphate:APC+phosphate:CTNNB1+phosphate] => AXIN1+phosphate + CTNNB1+phosphate
[AXIN1+phosphate:APC+phosphate:CTNNB1+phosphate] + CTNNB1+phosphate => 
PPP2CA + [AXIN1+phosphate:APC+phosphate:CTNNB1+phosphate] => AXIN1+phosphate + CTNNB1+phosphate
[AXIN1+phosphate:APC+phosphate:CTNNB1+phosphate] + CTNNB1+phosphate + F-box/WD repeat-containing protein 1A (BTRC) => [CTNNB1+phosphate:F-box/WD repeat-containing protein 1A (BTRC)]